Reaction: 1-octacosanoyl-sn-glycero-3-phosphocholine + R total 2 position = phosphatidylcholine(1+) + H2O
Not balanced or not checked.
Compounds:
- 1-octacosanoyl-sn-glycero-3-phosphocholine (MNXM1101878; slm:000020769), C36H74NO7P, charge 0, SMILES CCCCCCCCCCCCCCCCCCCCCCCCCCCC(=O)OC[C@@H](O)COP(=O)([O-])OCC[N+](C)(C)C
- R total 2 position (MNXM739609; biggM:Rtotal2), CO2*, charge -1, SMILES [*]C(=O)[O-]
- phosphatidylcholine(1+) (MNXM726687; chebi:49183), C10H19NO8P*2, charge 1, SMILES [*]C(=O)OCC(COP(=O)(O)OCC[N+](C)(C)C)OC([*])=O
- H2O (WATER; mnx:WATER), H2O, charge 0, SMILES [H]O[H]

The same reaction in each source database:
- BiGG: H+ + R total 2 position + Lysopc A C28:0 = H2O H2O + Phosphatidylcholine (homo sapiens)

Names: Formation of Lysopc A C28:0 by Phospholipase A2

Source identifiers: BiGG PCHOLN28_HSPLA2
MetaNetX MNXR160421
